Protoporphyrin-IX biosynthesis in Clostridium botulinum (strain Alaska E43 / Type E3)

Class: Porphyrin-containing compound metabolism

Sub-pathway: 5-aminolevulinate from L-glutamyl-tRNA(Glu)
Step 1 of 2: Glutamyl-tRNA reductase, gene hemA (CLH_2651), UniProt B2UXC6, EC 1.2.1.70
  (S)-4-amino-5-oxopentanoate + tRNA(Glu) + NADP(+) = L-glutamyl-tRNA(Glu) + NADPH + H(+) [RHEA:12344]
  Evidence for the pathway: by sequence model
Step 2 of 2: Glutamate-1-semialdehyde 2,1-aminomutase, gene hemL (CLH_2646), UniProt B2UX41, EC 5.4.3.8
  (S)-4-amino-5-oxopentanoate = 5-aminolevulinate [RHEA:14265]
  Cofactors: pyridoxal 5'-phosphate
  Location: Cytoplasm
  Evidence for the pathway: by sequence model

Sub-pathway: coproporphyrinogen-III from 5-aminolevulinate
Step 2 of 4: Porphobilinogen deaminase, gene hemC (CLH_2649), UniProt B2UXC4, EC 2.5.1.61
  4 porphobilinogen + H2O = hydroxymethylbilane + 4 NH4(+) [RHEA:13185]
  Cofactors: dipyrromethane
  Evidence for the pathway: by sequence model
